Possible Homo sapiens genes, matched automatically to the figure's text: CCR5, NT5C2, PRKG1, STAT5A, STAT5B, SGCB, CCL5

Caption: Schematic representation of the molecular mechanism underlying BEC proliferation in BPH. Activation of the cGMP/PKG signaling pathway in CD8+ T cells decreased NF‐κB phosphorylation and CCL5 secretion, resulting in the inhibition of CCL5/STAT5/CCND1 signaling in BECs and decrease of their proliferation in low androgen conditions. BEC, BPH epithelial cell; BPH, benign prostatic hyperplasia; cGMP, cyclic guanosine monophosphate; NF‐κB, nuclear factor‐κB; PDE5, phosphodiesterase type 5; PDE5‐I, PDE5 inhibitors; PKG, protein kinase G; STAT5, signal transducer and activator of transcription 5 [Color figure can be viewed at wileyonlinelibrary.com]
Paper: Activation of cGMP/PKG/p65 signaling associated with PDE5‐Is downregulates CCL5 secretion by CD8 + T cells in benign prostatic hyperplasia. Song Jin, et al. Prostate. 2019 Jun 1;79(8):909-919. PMC6593656, F5
Pathway figure: Schematic representation of the molecular mechanism underlying BEC proliferation in BPH
